# KLK6
Organism: Homo sapiens

Complexes listed under this subunit:
- KLK6 x2 [PDB; PDB:7qfv, PDB:6qfh, PDB:6qh9, PDB:6qhb, PDB:6skc, PDB:7qi0, PDB:6qha, PDB:7qft]